Reaction: an anilide + H2O = a carboxylate + aniline
Not balanced or not checked.
Compounds:
- an anilide (MNXM729505; chebi:13248), C7H6NO*, charge 0, SMILES [*]C(=O)NC1=CC=CC=C1
- H2O (WATER; mnx:WATER), H2O, charge 0, SMILES [H]O[H]
- a carboxylate (MNXM739617; metacycM:Carboxylates), CO2*, charge -1, SMILES [*]C(=O)[O-]
- aniline (MNXM741; chebi:17296), C6H7N, charge 0, SMILES NC1=CC=CC=C1

The same reaction in each source database:
- MetaCyc: an anilide + H2O => aniline + a carboxylate + H+

Names: aryl-acylamidase
EC numbers: 3.5.1.13 (aryl-acylamidase)
Source identifiers: MetaCyc ARYL-ACYLAMIDASE-RXN
MetaNetX MNXR147455
